1-nitropyrene
organism not stated, Comparative Toxicogenomics Database, MeSH C032668

1-nitropyrene results in increased activity of protein:
- TP53 (PMID 22044530)

Interactions in context:
- pifithrin results in decreased susceptibility to [1-nitropyrene results in increased activity of TP53 protein] (PMID 22044530)
- Tetrachlorodibenzodioxin results in decreased susceptibility to [1-nitropyrene results in increased activity of TP53 protein] (PMID 22044530)
